ILV5 (SGD:S000004347)
Organism: Saccharomyces cerevisiae S288C
Type: Gene Ontology causal activity model

Annotated activities:
- ILV5 has double-stranded DNA binding [direct assay: PMID 18023287]
- ILV5 has ketol-acid reductoisomerase activity [mutant phenotype: PMID 14124940]
- ILV5 acts in negative regulation of mitochondrial DNA metabolic process [genetic interaction: PMID 18826960]
- ILV5 acts in branched-chain amino acid biosynthetic process [mutant phenotype: PMID 14124940]
Other statements:
- ILV5 (located in mitochondrial nucleoid) [direct assay: PMID 10869431]
- ILV5 (located in mitochondrion) [direct assay: PMID 18193418]